tetracycline and oxytetracycline biosynthesis

Organisms with evidence: Streptomyces rimosus subsp. rimosus ATCC 10970, Kitasatospora aureofaciens
Source: MetaCyc
The source copy stores no step order; order and directions below are inferred from shared metabolites.

Reaction steps:
1. 6-methylpretetramide + NADPH + oxygen + H+ => 4-hydroxy-6-methylpretetramide + NADP+ + H2O (EC 1.14.13.232; RXN-17981)
   enzyme: 6-methylpretetramide 4-monooxygenase [Streptomyces rimosus subsp. rimosus ATCC 10970], encoded by oxyL (L8EUS8), oxyE (L8EVI4); cofactors: FAD
2. 4-hydroxy-6-methylpretetramide + NADPH + oxygen + H+ => 4-dedimethylamino-4-oxoanhydrotetracycline + NADP+ + H2O (EC 1.14.13.233; RXN-17980)
   enzyme: 4-hydroxy-6-methylpretetramide 12a-monooxygenase [Streptomyces rimosus subsp. rimosus ATCC 10970], encoded by oxyL (L8EUS8); cofactors: FAD
3. an aminated amino group donor + 4-dedimethylamino-4-oxoanhydrotetracycline <=> a deaminated amino group donor + 4-amino-4-de(dimethylamino)anhydrotetracycline (EC 2.6.1.M2; RXN-17979)
   enzyme: 4-dedimethylamino-4-oxo-anhydrotetracycline transaminase [Streptomyces rimosus subsp. rimosus ATCC 10970], encoded by oxyQ (L8EVF8); cofactors: pyridoxal 5'-phosphate
4. S-adenosyl-L-methionine + 4-amino-4-de(dimethylamino)anhydrotetracycline => 4-methylamino-4-de(dimethylamino)anhydrotetracycline + S-adenosyl-L-homocysteine + H+ (EC 2.1.1.335; RXN-17977)
   enzyme: 4-amino-4-dedimethylamino-anhydrotetracycline methyltransferase [Streptomyces aureofaciens], encoded by ctcO (Q53658)
   enzyme: 4-amino-anhydrotetracycline Nα-methyltransferase [Streptomyces rimosus subsp. rimosus ATCC 10970], encoded by oxyT (L8EUP9)
5. S-adenosyl-L-methionine + 4-methylamino-4-de(dimethylamino)anhydrotetracycline => anhydrotetracycline + S-adenosyl-L-homocysteine + H+ (EC 2.1.1.335; RXN-17978)
   enzyme: 4-demethyl-6-dehydro-anhydrotetracycline Nα-methyltransferase [Streptomyces rimosus subsp. rimosus ATCC 10970], encoded by oxyT (L8EUP9)
   enzyme: 4-methylamino-4-dedimethylamino-anhydrotetracycline methyltransferase [Streptomyces aureofaciens], encoded by ctcO (Q53658)
6. anhydrotetracycline + oxygen + NADPH + H+ => 5a,11a-dehydrotetracycline + H2O + NADP+ (EC 1.14.13.38; ANHYDROTETRACYCLINE-MONOOXYGENASE-RXN)
   enzyme: anhydrotetracycline 6-monooxygenase [Streptomyces rimosus subsp. rimosus ATCC 10970], encoded by oxyS (SRIM_10936); cofactors: FAD
   enzyme: anhydrotetracycline 6-monooxygenase [Streptomyces aureofaciens], encoded by ctcN (Q53657)
7. 5a,11a-dehydrotetracycline + oxygen + NADPH + H+ => 5a,11a-dehydrooxytetracycline + H2O + NADP+ (EC 1.14.13.234; RXN-17976)
   enzyme: 12-dehydrotetracycline 5-monooxygenase [Streptomyces rimosus subsp. rimosus ATCC 10970], encoded by oxyS (SRIM_10936); cofactors: FAD
8. 5a,11a-dehydrooxytetracycline + a reduced factor 420 => oxytetracycline + an oxidized factor 420 (EC 1.3.98.4; RXN-17975)
   enzyme: 12-dehydrooxytetracycline dehydrogenase [Streptomyces rimosus subsp. rimosus ATCC 10970], encoded by oxyR (SRIM_10931)
9. 5a,11a-dehydrotetracycline + a reduced factor 420 => tetracycline + an oxidized factor 420 (EC 1.3.98.4; RXN-17988)
   enzyme: 12-dehydrotetracycline dehydrogenase [Streptomyces rimosus subsp. rimosus ATCC 10970], encoded by oxyR (SRIM_10931)
   follows step 6

Genes (8): oxyL, oxyE, oxyQ, ctcO, oxyT, oxyS, ctcN, oxyR

Identifier: PWY-7812
Pathway class: Antibiotic Biosynthesis
Part of: superpathway of tetracycline and oxytetracycline biosynthesis
Expected taxonomic range: Bacteria
